Relations of Homo sapiens GTF2IP1 in Comparative Toxicogenomics Database, through Pathway Commons

GTF2IP1 is affected by aristolochic acid A [PMID 33212167]; bisphenol A [PMID 33670352]; doxorubicin [PMID 29803840]; sodium arsenite [PMID 12016162]; tunicamycin [PMID 29453283].